Organism: Homo sapiens
Source: CORUM
Cell line: HEK 293T cells
Purification: anti tag coimmunoprecipitation
Reference: PMID 21326211

Subunits (3):
- PELP1 (proline, glutamate and leucine rich protein 1): Proline-, glutamic acid- and leucine-rich protein 1
- TEX10 (testis expressed 10): Testis-expressed protein 10
- WDR18 (WD repeat domain 18): WD repeat-containing protein 18

Complex: PELP1-TEX10-WDR18 complex
The SUMO system controls the spatial distribution of this complex and the associated factors MDN1 and LAS1L.
Functions: rRNA processing; ribosome biogenesis
